EC 1.12.1.2: hydrogen dehydrogenase (BRENDA) (part 2 of 4)

Substrates and products (continued):
- NADH + oxidized benzyl viologen <=> NAD+ + reduced benzyl viologen; Caldanaerobacter subterraneus subsp. tengcongensis [Soboh 2004]
- NADH + reduced 3-acetylpyridine adenine dinucleotide -> NAD+ + oxidized 3-acetylpyridine adenine dinucleotide; Cupriavidus necator, Cupriavidus necator H16 / ATCC 23440 / NCIB 10442 / S-10-1 [Tikhonova 2005]
- NADPH + K3Fe(CN)6 -> ? (low reaction with hexameric enzyme form, no reaction with tetrameric enzyme form); Cupriavidus necator [Burgdorf 2005a]
- oxidized 2,6-dichlorophenol indophenol + NADH + H+ <=> reduced 2,6-dichlorophenolindophenol + NAD+; Cupriavidus necator, Cupriavidus necator Z1 [Popov 1985b]
- oxidized benzyl viologen + NADH -> reduced benzyl viologen + NAD+; Rhodococcus opacus, Rhodococcus opacus MR11 [Porthun 2002]
- oxidized cytochrome c + NAD(P)H -> reduced cytchrome c + NAD(P)+; Cupriavidus necator [Schneider 1976]
- oxidized methylene blue + H2 <=> reduced methylene blue + H+ (1058% activity compared to NAD+); Rhodococcus opacus [Schneider 1984a]
- oxidized methylene blue + NAD(P)H -> reduced methylene blue + NAD(P)+; Cupriavidus necator [Schneider 1976]
- oxidized methylene blue + NADH + H+ <=> reduced methylene blue + NAD+; Cupriavidus necator, Cupriavidus necator Z1 [Popov 1985b]
- oxidized resazurin + NADH + H+ <=> reduced resazurin + NAD+; Cupriavidus necator, Cupriavidus necator Z1 [Popov 1985b]

Cofactors:
- Ni-Fe cofactor, analysis of the non-standard structure of the Ni-Fe cofactor bound at the active site, interaction mechanism with H2, structural changes during reaction, reduction, and inactivation, the cofactor structure is (enzyme-Cys)2(CN)Ni(micro-enzyme-Cys)2Fe(CN)3(CO), overview; Cupriavidus necator [Loescher 2005]
- benzyl viologen, methyl viologen or methylene blue can replace NAD+/NADH; Methylococcus capsulatus [Hanczar 2002]
- methyl viologen can replace NAD+/NADH; Frankia sp. R43 [Mohapatra 2004]
- methyl viologen or benzyl viologen can replace NAD+/NADH; Caldanaerobacter subterraneus subsp. tengcongensis [Soboh 2004]
- methyl viologen or dithionite can act as electron donor/acceptor; Synechocystis sp. [Schmitz 2002]
- methyl viologen, oxidized and reduced can replace NAD+/NADH; Frankia sp. [Leul 2005]
- no activity with NADP+; Cupriavidus necator [Burgdorf 2005a]
- no activity with NADPH and NADP+; Methylococcus capsulatus [Hanczar 2002]
- no activity with NADPH/NADP+; Caldanaerobacter subterraneus subsp. tengcongensis [Soboh 2004]
- no activity with ferredoxin or FMN; Synechocystis sp. [Schmitz 2002]
- 4Fe-4S-center presence of a 4Fe-4S-center in addition to the active site iron; Cupriavidus necator [Lauterbach 2011a]
- [2Fe-2S]-center (HoxFU accommodates a [2Fe2S] cluster, FMN and a series of [4Fe4S] clusters); Cupriavidus necator [Lauterbach 2011b]
- [4Fe-4S]-center (HoxFU accommodates a [2Fe2S] cluster, FMN and a series of [4Fe4S] clusters); Cupriavidus necator [Lauterbach 2011b]
- ATP (30% stimulation); Cupriavidus necator [Schneider 1976]
- benzyl viologen (oxidized and reduced); Cupriavidus necator [Burgdorf 2002, Van der Linden 2004]
- Ferredoxin (the hydrogenase requires the presence of both electron carriers, NADH and reduced ferredoxin, synergistically for catalysis of H2 production); Thermotoga maritima [Schut 2009]
- flavin (1 molecule of FMN per enzyme molecule); Rhodococcus opacus [Schneider 1984b]
- flavin (2 molecules of FMN per enzyme molecule); Cupriavidus necator [Schneider 1978]
- flavin (flavoprotein); Cupriavidus necator, Rhodococcus opacus [Schneider 1976, Schneider 1984b, Schneider 1978]
- flavin (only when FMN or riboflavin are added in combination with Mg2+ or Ni2+, NAD-reducing system is activated); Rhodococcus opacus [Aggag 1974]
- FMN; Thermotoga maritima [Schut 2009]
- FMN (1 FMN molecule per enzyme molecule); Rhodococcus opacus [Schneider 1984b]
- FMN (2 FMN molecules per enzyme molecule); Cupriavidus necator [Schneider 1978]
- FMN (2 molecules per enzyme molecule, one of 2 can be reversibly released upon reduction of the enzyme); Cupriavidus necator [Van der Linden 2004]
- FMN (25% stimulation); Cupriavidus necator [Schneider 1976]
- FMN (bound to the diaphorase subunits); Cupriavidus necator [Tikhonova 2003]
- FMN (enzyme contains FMN); Thermococcus stetteri [Zorin 1996]
- FMN (module HoxFU accommodates a [2Fe2S] cluster, FMN and a series of [4Fe4S] clusters); Cupriavidus necator [Lauterbach 2011b]
- FMN (required, 2 molecules per tetrameric enzyme complex, reduced enzyme reversibly releases half of the FMN bound, kinetics, FMN release induces reduction with NADH, overview); Cupriavidus necator [Van der Linden 2004]
- FMN (required, enzyme contains 1 mol FMN per mol of enzyme); Caldanaerobacter subterraneus subsp. tengcongensis [Soboh 2004]
- FMN cofactor and stabilization of the active site; Cupriavidus necator [Lauterbach 2011a]
- iron-sulfur centre; Escherichia coli, Solidesulfovibrio fructosivorans [Rangarajan 2008, Fdez Galvan 2008]
- NAD(P)+; Synechocystis sp. [Schmitz 2002]
- NAD(P)H (NADH is 2times more active than NADPH); Synechocystis sp. [Schmitz 2002]
- NAD+; Cupriavidus necator, Thiocapsa roseopersicina, Frankia sp., Frankia sp. R43 [Burgdorf 2002, Rakhely 2004, Loescher 2005, Leul 2005, Mohapatra 2004, Burgdorf 2005a, Van der Linden 2004, Rakhely 2007]
- NAD+ (dependent on); Methylococcus capsulatus [Hanczar 2002]
- NAD+ (dependent on, binding site on the diaphorase subunits); Cupriavidus necator [Tikhonova 2003]
- NAD+ (highly specific for); Caldanaerobacter subterraneus subsp. tengcongensis [Soboh 2004]
- NADH; Cupriavidus necator, Thiocapsa roseopersicina, Frankia sp., Frankia sp. R43, Synechocystis sp., Methanospirillum hungatei, Syntrophobacter fumaroxidans [Burgdorf 2002, Rakhely 2004, Loescher 2005, Leul 2005, Mohapatra 2004, Van der Linden 2004, Germer 2009, Worm 2011]
- NADH (dependent on); Methylococcus capsulatus [Hanczar 2002]
- NADH (dependent on, binding site on the diaphorase subunits); Cupriavidus necator [Tikhonova 2003]
- NADH (highly specific for); Caldanaerobacter subterraneus subsp. tengcongensis [Soboh 2004]
- NADH (the hydrogenase requires the presence of both electron carriers, NADH and reduced ferredoxin, synergistically for catalysis of H2 production); Thermotoga maritima [Schut 2009]
- NADPH; Synechocystis sp. [Germer 2009]

Metals and ions:
- metalloenzyme; Methylococcus capsulatus, Synechocystis sp. [Hanczar 2002, Schmitz 2002]
- no increase of activity by addition of Co2+, Mn2+, Ni2+ or Fe2+; Cupriavidus necator [Schneider 1976]
- stimulation of activity by salt is greater the less chaotrophic the anion; Rhodococcus opacus [Schneider 1984a]
- CN-; synthetic construct [Ohki 2008]
- CN- (enzyme contains four cyanides in its active site, one is bound to the Ni2+, the active site is a (enzyme-Cys)2(CN)Ni(micro-enzyme-Cys)2Fe(CN)3(CO) centre, the CN- bound to the nickel ion can be irreversibly removed inducing enzyme inhibition by oxygen); Cupriavidus necator [Burgdorf 2005a]
- CN- (enzyme contains four cyanides in its active site, the Ni2+ bound one is responsible for the insensitivity towards oxygen, the active site is a (enzyme-Cys)2(CN)Ni(micro-enzyme-Cys)2Fe(CN)3(CO) centre, the CN- bound to the nickel ion can be irreversibly removed inducing enzyme inhibition by oxygen); Cupriavidus necator [Loescher 2005, Van der Linden 2004]
- CO; synthetic construct [Ohki 2008]
- CO (bound to the active site, the active site is a (enzyme-Cys)2(CN)Ni(micro-enzyme-Cys)2Fe(CN)3(CO) centre); Cupriavidus necator [Loescher 2005, Van der Linden 2004]
- CO (the active site is a (enzyme-Cys)2(CN)Ni(micro-enzyme-Cys)2Fe(CN)3(CO) centre); Cupriavidus necator [Burgdorf 2005a]
- Co2+ (NAD+ reduction with H2 is completely dependent on the presence of divalent metal ions Ni2+, Co2+, Mg2+ or Mn2+ or of high salt concentrations between 500-1500 mM); Rhodococcus opacus [Schneider 1984a]
- cyanide (enzyme contains four cyanides in its active site, one of which is responsible for the insensitivity towards oxygen); Cupriavidus necator [Van der Linden 2004]
- Fe (Ni-Fe enzyme. Analysis of the Ni-Fe cofactor revealed a nonstandard structure, (CN)(O)3NiII(mu-CysS)2FeII(CN)3(CO)); Cupriavidus necator [Burgdorf 2005b]
- Fe (Ni-Fe hydrogenase. Monitoring of the structure and oxidation state of its metal centers during H2 turnover); Cupriavidus necator [Loescher 2006]
- Fe (the (CO)3Fe(II) site is octahedral. An octahedral iron and a distorted square pyramidal nickel are linked by three bridging ligands); synthetic construct [Ohki 2008]
- Fe2+; Solidesulfovibrio fructosivorans [Fdez Galvan 2008]
- Fe2+ (contains iron in the catalytic core); Escherichia coli [Rangarajan 2008]
- Fe2+ (enzyme contains a [Ni-Fe] cluster); Cupriavidus necator [Van der Linden 2004]
- Fe2+ (the active site is a (enzyme-Cys)2(CN)Ni(micro-enzyme-Cys)2Fe(CN)3(CO) centre); Cupriavidus necator [Loescher 2005, Burgdorf 2005a, Van der Linden 2004]
- Iron (11.5 iron atoms per enzyme molecule, enzyme contains 2 [4Fe-4S] and 2 [2Fe-2S] clusters); Cupriavidus necator [Schneider 1979]
- Iron (13.6 iron atoms per enzyme molecule); Rhodococcus opacus [Schneider 1984b]
- Iron (Fe2+ stabilizes); Hydrogenomonas sp. [Pfitzner 1970]
- Iron ([NiFe] hydrogenases carry a metal centre composed of Fe and Ni atoms at the active site); Thermococcus kodakarensis [Arai 2007]
- Iron ([NiFe]-hydrogenase, the ratio of iron to nickel is 13 gatom Fe/1 gatom Ni. The absorption spectrum is typical of iron-sulfur proteins having [4Fe-4S] clusters); Thermococcus stetteri [Zorin 1996]
- Iron (enzyme contains multiple iron-sulfur clusters, [4Fe-4S] or [2Fe-2S]); Caldanaerobacter subterraneus subsp. tengcongensis [Soboh 2004]
- Iron (no increase of activity by addition of Co2+, Mn2+, Ni2+ or Fe2+); Cupriavidus necator [Schneider 1976]
- Iron (non-heme iron protein); Cupriavidus necator, Rhodococcus opacus [Schneider 1976, Schneider 1984b, Friedrich 1984]
- Iron (the diaphorase contains 3 [2Fe-2S] cluster, the hydrogenase subunit HoxY contains one [2Fe-2S] cluster coordinated by 9 Cys residues); Cupriavidus necator [Tikhonova 2003]
- Iron (the enzyme contains at least one [4Fe4S]+ and at least one [2Fe2S]+ cluster); Synechocystis sp. [Germer 2009]
- Iron the active site iron atom has a standard ligation, i.e., one CO and two cyanide ligands; Cupriavidus necator [Lauterbach 2011a]
- K+ (activates); Rhodococcus opacus [Aggag 1974]
- Mg2+ (NAD+ reduction with H2 is completely dependent on the presence of divalent metal ions Ni2+, Co2+, Mg2+ or Mn2+ or of high salt concentrations between 500-1500 mM); Rhodococcus opacus [Schneider 1984a]
- Mg2+ (NAD-reduction: no linear kinetics in absence of metals, 0.5 mM Ni2+ and 5 mM Mg2+ required); Rhodococcus opacus [Aggag 1974]
- Mg2+ (bound to the hydrogenase subunits); Cupriavidus necator [Tikhonova 2003]
- Mg2+ (stabilizes); Hydrogenomonas sp. [Pfitzner 1970]
- Mn2+ (NAD+ reduction with H2 is completely dependent on the presence of divalent metal ions Ni2+, Co2+, Mg2+ or Mn2+, or of high salt concentrations of 500-1500 mM); Rhodococcus opacus [Schneider 1984a]
- Mn2+ (stabilizes); Hydrogenomonas sp. [Pfitzner 1970]
- Ni (Ni-Fe enzyme. Analysis of the Ni-Fe cofactor revealed a nonstandard structure, (CN)(O)3NiII(mu-CysS)2FeII(CN)3(CO). The unusual ligation of the Ni by only two thiols plus further (C,O) ligands seems to be a prerequisite of the exceptionally rapid activation of the SH by NADH, involving the loss of an oxygen ligand from the Ni. Evidence for the binding of hydrogen to the open coordination site at Ni has been obtained. The hydrogen cleavage reaction seems not to involve a Ni-C state (Ni(III)-H-). The CN ligand at the Ni may be involved in establishing both rapid activation and oxygen-insensitive catalytic behavior in the SH. Possibly, one important function of the CN is stabilization of the Ni(II) oxidation state throughout the catalytic cycle of hydrogen cleavage); Cupriavidus necator [Burgdorf 2005b]
- Ni (Ni-Fe hydrogenase. Monitoring of the structure and oxidation state of its metal centers during H2 turnover); Cupriavidus necator [Loescher 2006]
- Ni2+; Solidesulfovibrio fructosivorans [Fdez Galvan 2008]
- Ni2+ (2 nickel atoms per enzyme molecule); Cupriavidus necator [Friedrich 1982]
- Ni2+ (3.8 nickel atoms per enzyme molecule); Rhodococcus opacus [Schneider 1984b]
- Ni2+ (NAD+ reduction with H2 is completely dependent on the presence of divalent metal ions Ni2+, Co2+, Mg2+ or Mn2+ or of high salt concentrations between 500-1500 mM); Rhodococcus opacus [Schneider 1984a]
- Ni2+ (NAD-reduction: no linear kinetics in absence of metals, 0.5 mM Ni2+ and 5 mM Mg2+ required); Rhodococcus opacus [Aggag 1974]
- Ni2+ (below 0.06 mol Ni2+ per mol of enzyme); Caldanaerobacter subterraneus subsp. tengcongensis [Soboh 2004]
- Ni2+ (contains nickel in the catalytic core); Escherichia coli [Rangarajan 2008]
- Ni2+ (enzyme contains a [Ni-Fe] cluster); Cupriavidus necator [Tikhonova 2003, Van der Linden 2004]
- Ni2+ (highest specific activity with NiCl2, optimal concentration: 1 mM); Rhodococcus opacus [Schneider 1984a]
- Ni2+ (nickel is essential for the catalytic activity of the enzyme); Cupriavidus necator [Friedrich 1984, Friedrich 1982]
- Ni2+ (nickel protein); Rhodococcus opacus [Schneider 1984b]
- Ni2+ (presence of a Ni(CN)Fe(CN)3(CO) active site is suggested); Cupriavidus necator [Happe 2000]
- Ni2+ (take-up/release of substrates may occur at the Ni site. Flexible coordination structures at Ni may be responsible for the interconversion between H2 and (2H+) as the unique function of the [NiFe] hydrogenase. The coordination mode of the Ni(II) center can vary from square planar, to distorted square pyramidal, and to octahedral geometries, dependent on the nature of the ligands. An octahedral iron and a distorted square pyramidal nickel are linked by three bridging ligands); synthetic construct [Ohki 2008]
- Ni2+ (the active site is a (enzyme-Cys)2(CN)Ni(micro-enzyme-Cys)2Fe(CN)3(CO) centre); Cupriavidus necator [Burgdorf 2005a]
- Ni2+ (the active site is a (enzyme-Cys)2(CN)Ni(micro-enzyme-Cys)2Fe(CN)3(CO) centre, H2 activation solely takes place on Ni2+); Cupriavidus necator [Loescher 2005, Van der Linden 2004]
- Nickel ([NiFe] hydrogenases carry a metal centre composed of Fe and Ni atoms at the active site); Thermococcus kodakarensis [Arai 2007]
- Nickel ([NiFe]-hydrogenase, the ratio of iron to nickel is 13 gatom Fe/1 gatom Ni); Thermococcus stetteri [Zorin 1996]

Activators (+):
- at a redox potential of approx. -100 mV the inactive form of the enzyme is transformed into an active one; Cupriavidus necator [Petrov 1989b]
- enzyme activation mechanism, overview; Cupriavidus necator [Burgdorf 2005a]
- putative regulators of hox gene expression sll0359 is induced in light to a similar extent as hoxU, hoxY and hoxH. The transcriptional regulator lexA shows the opposite expression pattern than that of the hox genes, since it is induced in darkness by up to 3fold. When cells in microaerobic conditions are transferred to darkness the transcript levels of hoxE and hoxF are further increased; Synechocystis sp. PCC 6803 [Kiss 2009]
- the hydrogenase maturation protein HypE catalyzes the synthesis of the CN ligand of the active-site iron of the [NiFe] hydrogenase using carbamoyl phosphate and ATP as substrates (HypE dehydrates the S-carbamoyl moiety by an ATP-dependent reaction to produce HypE-thiocyanate); Thermococcus kodakarensis [Arai 2007]
- [NiFe] hydrogenase maturation protein (maturation of the [NiFe] hydrogenase involves assembly of nonproteinaceous ligands on the large subunit by accessory proteins encoded by the hyp operon, HypE is an essential accessory protein and participates in the synthesis of two cyano groups found in the large subunit); Escherichia coli [Rangarajan 2008]
- FMN; Cupriavidus necator [Van der Linden 2004]
- FMN (activates); Caldanaerobacter subterraneus subsp. tengcongensis [Soboh 2004]
- FMN H2 oxidation by subunits HoxHY is enhanced on addition of excess FMN; Cupriavidus necator [Lauterbach 2011a]
- glutathione (up to 0.1 mM: activation, above 0.1 mM: inactivation); Rhodococcus opacus [Aggag 1974]
- HypC ([NiFe] hydrogenase maturation protein HypC catalyzes the insertion and cyanation of the iron center of [NiFe] hydogenase); Thermococcus kodakarensis [Watanabe 2007]
- HypD ([NiFe] hydrogenase maturation protein HypD catalyzes the insertion and cyanation of the iron center of [NiFe] hydogenase); Thermococcus kodakarensis [Watanabe 2007]
- HypE ([NiFe] hydrogenase maturation protein HypE catalyzes the insertion and cyanation of the iron center of [NiFe] hydogenase); Thermococcus kodakarensis [Watanabe 2007]
- LexA protein (the transcription factor LexA contributes to enzyme expression); Synechocystis sp. [Oliveira 2008]
- Na2S2O4 (1 mM, activity of initially inactive enzyme increases within 1 h to a stable level in the presence of 101 kPa H2); Cupriavidus necator [Hyman 1988b]
- NADH; Cupriavidus necator [Hyman 1988b]
- NADH (activates hexameric enzyme form, no activation of the tetrameric enzyme form); Cupriavidus necator [Burgdorf 2005a]
- NADH (specific activation of the soluble oligomeric enzyme); Cupriavidus necator [Burgdorf 2005a]
- NADPH (activates hexameric enzyme form. Subunit HoxI provides a binding domain for NADPH); Cupriavidus necator [Burgdorf 2005a]
- NADPH (specific activation of the soluble oligomeric enzyme, the binding domain is located on subunit HoxI); Cupriavidus necator [Burgdorf 2005a]
- NH4+ (activates); Rhodococcus opacus [Aggag 1974]
- phosphate (increase in NAD-reduction rate); Rhodococcus opacus [Aggag 1974]
- Sll0359 protein (the AbrB-like protein Sll0359 interacts specifically with the hox promoter region and works as an activator of hox gene expression); Synechocystis sp. [Oliveira 2008]
- SO42- (activates); Rhodococcus opacus [Aggag 1974]

Inhibitors (-):
- no inhibition by O2; Cupriavidus necator [Loescher 2005]
- not inhibited by O2, CO and chelating agents; Cupriavidus necator [Schneider 1979]
- release of one FMN reduces the NAD+ reduction by 90%, but is reversible by addition of excess FMN, insensitivity towards oxygen, with all 4 CN- groups bound to the enzyme, and towards CO; Cupriavidus necator [Van der Linden 2004]
- when light adapted cells are transferred to darkness the expression of hoxE and hoxF is only slightly affected, while the transcript levels of hoxU, hoxY and hoxH are significantly (3-5fold) decreased. Putative regulators of hox gene expression sll0359 is suppressed in dark to a similar extent as hoxU, hoxY and hoxH. The transcriptional regulator lexA shows the opposite expression pattern than that of the hox genes, since it decreases in the light. When cells in microaerobic conditions are transferred to darkness the transcript levels of hoxU, hoxY, hoxH transcripts slightly decrease; Synechocystis sp. PCC 6803 [Kiss 2009]
- CdSO4 (1 mM, complete inhibition); Cupriavidus necator [Schneider 1979]
- CuCl2 (0.2 mM, complete inhibition); Cupriavidus necator [Schneider 1979]
- cyanide (1 mM, 33% inhibition); Rhodococcus opacus [Aggag 1974]
- diethyl dicarbonate (chemical modification of active site His residues results in reduced enzymatic hydrogenase and diaphorase activities, pH-dependence and kinetics of modifications/inactivation); Cupriavidus necator [Tikhonova 2003]
- DTNB (modification of thiol groups of activated enzyme results in rapid inactivation of both activities, modification of the residues of nonactivated enzyme has small effects on the enzyme activities, pH-dependence and kinetics of modifications/inactivation); Cupriavidus necator [Tikhonova 2003]
- glutathione (above 0.1 mM: inactivation, up to 0.1 mM: activation); Rhodococcus opacus [Aggag 1974]
- HgCl2 (0.001 mM, complete inhibition); Cupriavidus necator [Schneider 1979]
- high ionic strength (200 mM phosphate buffer, 70% inhibition); Cupriavidus necator [Schneider 1976]
- iodoacetate (1 mM, 10% inhibition); Cupriavidus necator [Schneider 1979]
- iodoacetate (100 mM, 36% inhibition); Rhodococcus opacus [Aggag 1974]
- iodoacetic acid (modification of thiol groups of activated enzyme results in rapid inactivation of both activities, modification of the residues of nonactivated enzyme has small effects on the enzyme activities, pH-dependence and kinetics of modifications/inactivation); Cupriavidus necator [Tikhonova 2003]
- mercaptoethanol; Hydrogenomonas sp. [Pfitzner 1970]
- Na+; Rhodococcus opacus [Aggag 1974]
- NAD+ (product inhibition; product inhibition); Cupriavidus necator [Lauterbach 2011b]
- NADH (product inhibition; product inhibition); Cupriavidus necator [Lauterbach 2011b]
- Ni2+ (0.5-1 mM, strong inhibition of artificial electron acceptor reduction); Rhodococcus opacus [Schneider 1984a]
- NO; Cupriavidus necator [Hyman 1988a]
- O2 (irreversible enzyme inhibition by oxygen occurs if the CN- bound to Ni2+ is irreversibly removed or if the enzyme is reduced by NADH); Cupriavidus necator [Van der Linden 2004]
- O2 (slight inhibition of NAD+ reduction and H2 evolution from NADH); Cupriavidus necator [Schneider 1981]
- O2 incubation of subunits HoxHY with O2 at high potentials causes slow inactivation, but activity is recovered within seconds at potentials below -170 mV at 30°C, even in the presence of 2% O2; incubation of subunits HoxHY with O2 at high potentials causes slow inactivation, but activity is recovered within seconds at potentials below -170 mV at 30°C, even in the presence of 2% O2; Cupriavidus necator [Lauterbach 2011a]
- p-chloromercuribenzoate (0.02 mM, complete inhibition, reversed by addition of glutathione); Rhodococcus opacus [Aggag 1974]
- p-chloromercuribenzoate (0.15 mM, complete inhibition); Cupriavidus necator [Schneider 1979]
- Sulfide; Hydrogenomonas sp. [Pfitzner 1970]
- Sulfide (0.1 mM, 10% inhibition); Rhodococcus opacus [Aggag 1974]
- Triethanolamine buffer (at high concentration); Rhodococcus opacus [Aggag 1974]
- Tris-buffer (at high concentration); Rhodococcus opacus [Aggag 1974]

References:
[Burgdorf 2002] Burgdorf, T.; De Lacey, A.L.; Friedrich, B. Functional analysis by site-directed mutagenesis of the NAD+-reducing hydrogenase from Ralstonia eutropha (2002), J. Bacteriol., 184, 6280-6288.
[Pfitzner 1970] Pfitzner, J.; Linke, H.A.B.; Schlegel, H.G. Properties of the NAD-specific hydrogenase from Hydrogenomonas H 16 (1970), Arch. Mikrobiol., 71, 67-78.
[Hyman 1988a] Hyman, M.R.; Arp, D.J. Reversible and irreversible effects of nitric oxide on the soluble hydrogenase from Alcaligenes eutrophus H16 (1988), Biochem. J., 254, 469-475.
[Hyman 1988b] Hyman, M.R.; Fox, C.A.; Arp, D.J. Role of hydrogen in the activation and regulation of hydrogen oxidation by the soluble hydrogenase from Alcaligenes eutrophus H16 (1988), Biochem. J., 254, 463-468.
[Popov 1985b] Popov, V.O.; Gazaryan, I.G.; Egorov, A.M.; Berezin, I.V. NAD-dependent hydrogenase from the hydrogen-oxidizing bacterium Alcaligenes eutrophum Z1. Kinetic studies of the NADH-dehydrogenase activity (1985), Biochim. Biophys. Acta, 827, 466-471.
[Schneider 1976] Schneider, K.; Schlegel, H.G. Purification and properties of soluble hydrogenase from Alcaligenes eutrophus H 16 (1976), Biochim. Biophys. Acta, 452, 66-80.
[Aggag 1974] Aggag, M.; Schlegel, H.G. Studies on a gram-positive hydrogen bacterium, Nocardia opaca 1 b. III. Purification, stability and some properties of the soluble hydrogen dehydrogenase (1974), Arch. Microbiol., 100, 25-39.
[Schneider 1984a] Schneider, K.; Schlegel, H.G.; Jochim, K. Effect of nickel on activity and subunit composition of purified hydrogenase from Nocardia opaca 1 b (1984), Eur. J. Biochem., 138, 553-541.
[Schneider 1984b] Schneider, K.; Cammack, R.; Schlegel, H.G. Content and localization of FMN, Fe-S clusters and nickel in the NAD-linked hydrogenase of Nocardia opaca 1b (1984), Eur. J. Biochem., 142, 75-84.
[Petrov 1989b] Petrov, R.R.; Utkin, I.B.; Popov, V.O. Effect of redox potential on the activation of the NAD-dependent hydrogenase from Alcaligenes eutrophus Z1 (1989), Arch. Biochem. Biophys., 268, 287-297.
[Friedrich 1984] Friedrich, C.G.; Suetin, S.; Lohmeyer, M. Nickel and iron incoorporation into soluble hydrogenase of alcaligenes eutrophus (1984), Arch. Microbiol., 140, 206-211.
[Friedrich 1982] Friedrich, C.G.; Schneider, K.; Friedrich, B. Nickel in the catalytically active hydrogenase of Alcaligenes eutrophus (1982), J. Bacteriol., 152, 42-48.
[Schneider 1981] Schneider, K.; Schlegel, H.G. Production of superoxide radicals by soluble hydrogenase from Alcaligenes eutrophus H16 (1981), Biochem. J., 193, 99-107.
[Schneider 1979] Schneider, K.; Cammack, R.; Schlegel, H.G.; Hall, D.O. The iron-sulphur centres of soluble hydrogenase from Alcaligenes eutrophus (1979), Biochim. Biophys. Acta, 578, 445-461.
[Schneider 1978] Schneider, K.; Schlegel, H.G. Identification and quantitative determination of the flavin component of soluble hydrogenase from Alcaligenes eutrophus (1978), Biochem. Biophys. Res. Commun., 84, 564-571.
[Happe 2000] Happe, R.P.; Roseboom, W.; Egert, G.; Friedrich, C.G.; Massanz, C.; Friedrich, B.; Albracht, S.P. Unusual FTIR and EPR properties of the H2-activating site of the cytoplasmic NAD-reducing hydrogenase from Ralstonia eutropha (2000), FEBS Lett., 466, 259-263.
[Porthun 2002] Porthun, A.; Bernhard, M.; Friedrich, B. Expression of a functional NAD-reducing [NiFe] hydrogenase from the gram-positive Rhodococcus opacus in the gram-negative Ralstonia eutropha (2002), Arch. Microbiol., 177, 159-166.
[Rakhely 2004] Rakhely, G.; Kovacs, A.T.; Maroti, G.; Fodor, B.D.; Csanadi, G.; Latinovics, D.; Kovacs, K.L. Cyanobacterial-type, heteropentameric, NAD+-reducing NiFe hydrogenase in the purple sulfur photosynthetic bacterium Thiocapsa roseopersicina (2004), Appl. Environ. Microbiol., 70, 722-728.
[Hanczar 2002] Hanczar, T.; Csaki, R.; Bodrossy, L.; Murrell, J.C.; Kovacs, K.L. Detection and localization of two hydrogenases in Methylococcus capsulatus (Bath) and their potential role in methane metabolism (2002), Arch. Microbiol., 177, 167-172.
[Loescher 2005] Loescher, S.; Burgdorf, T.; Buhrke, T.; Friedrich, B.; Dau, H.; Haumann, M. Non-standard structures of the Ni-Fe cofactor in the regulatory and the NAD-reducing hydrogenases from Ralstonia eutropha (2005), Biochem. Soc. Trans., 33, 25-27.
[Tikhonova 2003] Tikhonova, T.V.; Savel'eva, N.D.; Popov, V.O. Chemical modification of catalytically essential functional groups of NAD-dependent hydrogenase from Ralstonia eutropha H16 (2003), Biochemistry, 68, 994-1001.
[Schmitz 2002] Schmitz, O.; Boison, G.; Salzmann, H.; Bothe, H.; Schutz, K.; Wang, S.H.; Happe, T. HoxE - a subunit specific for the pentameric bidirectional hydrogenase complex (HoxEFUYH) of cyanobacteria (2002), Biochim. Biophys. Acta, 1554, 66-74.
[Leul 2005] Leul, M.; Mohapatra, A.; Sellstedt, A. Biodiversity of hydrogenases in Frankia (2005), Curr. Microbiol., 50, 17-23.
[Mohapatra 2004] Mohapatra, A.; Leul, M.; Mattsson, U.; Sellstedt, A. A hydrogen-evolving enzyme is present in Frankia sp. R43 (2004), FEMS Microbiol. Lett., 236, 235-240.
[Burgdorf 2005a] Burgdorf, T.; van der Linden, E.; Bernhard, M.; Yin, Q.Y.; Back, J.W.; Hartog, A.F.; Muijsers, A.O.; de Koster, C.G.; Albracht, S.P.; Friedrich, B. The soluble NAD+-Reducing [NiFe]-hydrogenase from Ralstonia eutropha H16 consists of six subunits and can be specifically activated by NADPH (2005), J. Bacteriol., 187, 3122-3132.
[Van der Linden 2004] Van der Linden, E.; Burgdorf, T.; Bernhard, M.; Bleijlevens, B.; Friedrich, B.; Albracht, S.P. The soluble [NiFe]-hydrogenase from Ralstonia eutropha contains four cyanides in its active site, one of which is responsible for the insensitivity towards oxygen (2004), J. Biol. Inorg. Chem., 9, 616-626.
[Soboh 2004] Soboh, B.; Linder, D.; Hedderich, R. A multisubunit membrane-bound [NiFe] hydrogenase and an NADH-dependent Fe-only hydrogenase in the fermenting bacterium Thermoanaerobacter tengcongensis (2004), Microbiology, 150, 2451-2463.
[Loescher 2006] Loescher, S.; Burgdorf, T.; Zebger, I.; Hildebrandt, P.; Dau, H.; Friedrich, B.; Haumann, M. Bias from H2 cleavage to production and coordination changes at the Ni-Fe active site in the NAD+-reducing hydrogenase from Ralstonia eutropha (2006), Biochemistry, 45, 11658-11665.
[Tikhonova 2005] Tikhonova, T.V.; Kurkin, S.A.; Klyachko, N.L.; Popov, V.O. Use of a reverse micelle system for study of oligomeric structure of NAD+-reducing hydrogenase from Ralstonia eutropha H16 (2005), Biochemistry, 70, 645-651.
[Burgdorf 2005b] Burgdorf, T.; Loescher, S.; Liebisch, P.; Van der Linden, E.; Galander, M.; Lendzian, F.; Meyer-Klaucke, W.; Albracht, S.P.; Friedrich, B.; Dau, H.; Haumann, M. Structural and oxidation-state changes at its nonstandard Ni-Fe site during activation of the NAD-reducing hydrogenase from Ralstonia eutropha detected by X-ray absorption, EPR, and FTIR spectroscopy (2005), J. Am. Chem. Soc., 127, 576-592.
[Arai 2007] Arai, T.; Watanabe, S.; Matsumi, R.; Atomi, H.; Imanaka, T.; Miki, K. Crystallization and preliminary X-ray crystallographic study of [NiFe]-hydrogenase maturation factor HypE from Thermococcus kodakaraensis KOD1 (2007), Acta Crystallogr. Sect. F, 63, 765-767.
[Rakhely 2007] Rakhely, G.; Laurinavichene, T.V.; Tsygankov, A.A.; Kovacs, K.L. The role of Hox hydrogenase in the H2 metabolism of Thiocapsa roseopersicina (2007), Biochim. Biophys. Acta, 1767, 671-676.
[Oliveira 2008] Oliveira, P.; Lindblad, P. An AbrB-like protein regulates the expression of the bidirectional hydrogenase in Synechocystis sp. strain PCC 6803 (2008), J. Bacteriol., 190, 1011-1019.
[Rangarajan 2008] Rangarajan, E.S.; Asinas, A.; Proteau, A.; Munger, C.; Baardsnes, J.; Iannuzzi, P.; Matte, A.; Cygler, M. Structure of [NiFe] hydrogenase maturation protein HypE from Escherichia coli and its interaction with HypF (2008), J. Bacteriol., 190, 1447-1458.
[Watanabe 2007] Watanabe, S.; Matsumi, R.; Arai, T.; Atomi, H.; Imanaka, T.; Miki, K. Crystal structures of [NiFe] hydrogenase maturation proteins HypC, HypD, and HypE: insights into cyanation reaction by thiol redox signaling (2007), Mol. Cell, 27, 29-40.
[Fdez Galvan 2008] Fdez Galvan, I.; Volbeda, A.; Fontecilla-Camps, J.C.; Field, M.J. A QM/MM study of proton transport pathways in a [NiFe] hydrogenase (2008), Proteins, 73, 195-203.
[Germer 2009] Germer, F.; Zebger, I.; Saggu, M.; Lendzian, F.; Schulz, R.; Appel, J. Overexpression, isolation and spectroscopic characterization of the bidirectional [NiFe]-hydrogenase from Synechocystis sp. PCC 6803 (2009), J. Biol. Chem., 284, 36462-36472.
[Kiss 2009] Kiss, E.; Kos, P.B.; Vass, I. Transcriptional regulation of the bidirectional hydrogenase in the cyanobacterium Synechocystis 6803 (2009), J. Biotechnol., 142, 31-37.
[Ohki 2008] Ohki, Y.; Yasumura, K.; Kuge, K.; Tanino, S.; Ando, M.; Li, Z.; Tatsumi, K. Thiolate-bridged dinuclear iron(tris-carbonyl)-nickel complexes relevant to the active site of [NiFe] hydrogenase (2008), Proc. Natl. Acad. Sci. USA, 105, 7652-7657.
[Schut 2009] Schut, G.J.; Adams, M.W. The iron-hydrogenase of Thermotoga maritima utilizes ferredoxin and NADH synergistically: a new perspective on anaerobic hydrogen production (2009), J. Bacteriol., 191, 4451-4457.
[Worm 2011] Worm, P.; Stams, A.J.; Cheng, X.; Plugge, C.M. Growth- and substrate-dependent transcription of formate dehydrogenase and hydrogenase coding genes in Syntrophobacter fumaroxidans and Methanospirillum hungatei (2011), Microbiology, 157, 280-289.
[Lauterbach 2011a] Lauterbach, L.; Liu, J.; Horch, M.; Hummel, P.; Schwarze, A.; Haumann, M.; Vincent, K.; Lenz, O.; Zebger, I. The hydrogenase subcomplex of the NAD+-reducing [NiFe] hydrogenase from Ralstonia eutropha - Insights into catalysis and redox interconversions (2011), Eur. J. Inorg. Chem., 2011, 1067-1079.
[Lauterbach 2011b] Lauterbach, L.; Idris, Z.; Vincent, K.; Lenz, O. Catalytic properties of the isolated diaphorase fragment of the NAD +-reducing [NiFe]-hydrogenase from Ralstonia eutropha (2011), PLoS ONE, 6, e25939.
[Zorin 1996] Zorin, N.; Medina, M.; Pusheva, M.; Gogotov, I.; Cammack, R. Hydrogenase from the thermophilic bacterium Thermococcus stetteri Isolation and characterisation of EPR-detectable redox centres (1996), FEMS Microbiol. Lett., 142, 71-76 .